NCX 6560
Mus musculus, Comparative Toxicogenomics Database, MeSH C524539

NCX 6560 results in decreased expression of protein:
- Nos2 (PMID 17632098)

Interactions in context:
- NCX 6560 inhibits the reaction [Lipopolysaccharides promotes the reaction [NOS2 protein binds to NOS2 protein]] (PMID 17632098)
- NOS3 protein affects the susceptibility to NCX 6560 (PMID 17632098)
- NCX 6560 inhibits the reaction [Lipopolysaccharides results in increased secretion of TNF protein] (PMID 17632098)
